Jpx, Tsix, Ctcf mouse PMID:23791181
GO-CAM causal activity model. Organism: Mus musculus.

Activities:
1. activity of Jpx [PMID 23791181]
   is causally upstream of or within step 2 (gene expression) [PMID 23791181]

2. gene expression
   input: Xist [PMID 23791181]

3. activity of Ctcf [PMID 23791181]
   is causally upstream of or within step 4 (transcription by RNA polymerase II) [PMID 23791181]

4. transcription by RNA polymerase II
   input: Xist [PMID 23791181]

5. activity of Tsix [PMID 23791181]
   is causally upstream of or within gene expression [PMID 23791181]

6. protein binding, enabled by Jpx [PMID 23791181]

7. RNA binding, enabled by Ctcf [PMID 23791181]

8. promoter-specific chromatin binding, enabled by Ctcf [PMID 23791181]

Gene products: Ctcf, Jpx, Tsix, Xist